GAD2+SLC6A1
Organism: Homo sapiens

Receptors in cell-cell communication lists:
- GABBR1 (Gamma-aminobutyric acid type B receptor subunit 1): listed by OmniPath ligrecextra; PMID 32871173, 30541966
- GABBR2 (Gamma-aminobutyric acid type B receptor subunit 2): listed by OmniPath ligrecextra; PMID 32871173, 30541966
- GABRA1+GABRB2: listed by OmniPath ligrecextra; PMID 23038269, 34417930
- GABRA1+GABRB2+GABRD: listed by OmniPath ligrecextra; PMID 23038269, 34417930
- GABRA1+GABRB2+GABRG2: listed by OmniPath ligrecextra; PMID 23038269, 34417930
- GABRA1+GABRB3: listed by OmniPath ligrecextra; PMID 23038269, 34417930
- GABRA1+GABRB3+GABRG2: listed by OmniPath ligrecextra; PMID 23038269, 34417930
- GABRA2+GABRB3+GABRG2: listed by OmniPath ligrecextra; PMID 23038269, 34417930
- GABRA3+GABRB3+GABRE: listed by OmniPath ligrecextra; PMID 23038269, 34417930
- GABRA3+GABRB3+GABRG2: listed by OmniPath ligrecextra; PMID 23038269, 34417930
- GABRA3+GABRB3+GABRQ: listed by OmniPath ligrecextra; PMID 23038269, 34417930
- GABRA4+GABRB2+GABRD: listed by OmniPath ligrecextra; PMID 23038269, 34417930
- GABRA4+GABRB3+GABRD: listed by OmniPath ligrecextra; PMID 23038269, 34417930
- GABRA4+GABRB3+GABRG2: listed by OmniPath ligrecextra; PMID 23038269, 34417930
- GABRA5+GABRB3+GABRG2: listed by OmniPath ligrecextra; PMID 23038269, 34417930
- GABRA6+GABRB3+GABRD: listed by OmniPath ligrecextra; PMID 23038269, 34417930
- GABRA6+GABRB3+GABRG2: listed by OmniPath ligrecextra; PMID 23038269, 34417930